EC 3.2.1.1: alpha-amylase (BRENDA) (part 15 of 48)

Inhibitors (-) (continued):
- Ca2+ (16% activation at 1 mM, although Ca2+ is a good stabilizer it cannot activate the enzyme significantly, Ca2+ shows 41% inhibition of the enzyme at 10 mM); Aspergillus oryzae [Bhanja Dey 2015]
- Ca2+ (40% residual activity at 20 mM Ca2+ for midgut alpha-amylase and 46% residual activity at 10 mM Ca2+ for salivary gland alpha-amylase); Glyphodes pyloalis [Yezdani 2010]
- Ca2+ (5 mM CaCl2, 21% inhibition); Niallia circulans [Takasaki 1983]
- Ca2+ (5 mM, weak inhibition); Alkalimonas amylolytica [Wang 2006]
- Ca2+ (60% inhibition at 5 mM); Bifidobacterium longum [Lee 2016]
- Ca2+ (7% inhibition at 1 mM); Arthrobacter agilis [Kim 2017]
- Ca2+ (about 80% relative activity at 10 mM Ca2+); Citrus sinensis [Mohamed 2010]
- Ca2+ (added alone Ca2+ is inhibitory); Thermotoga maritima [Ballschmiter 2006]
- Ca2+ (calcium stabilizes the conformation of alpha-amylase and also involved in substrate binding, but inhibits enzyme activity); Glycine max [Kumari 2010]
- Ca2+ strong inhibition of isozyme BAA; Bacillus sp. (in: Bacteria) [Bernhardsdotter 2005]
- CaCl2 (4 mM, 30% inhibition); Saitozyma flava [Wanderley 2004]
- CaCl2 (above 0.1 mM); Morimus funereus [Dojnov 2008]
- CaCl2 (inhibition above 100 mM, approx. 50% inhibition at 500 mM); Vigna angularis [Mar 2003]
- caffeic acid (IC50 is 4.8 mM); Sus scrofa [Funke 2005]
- caffeic acid (mixed-type inhibition, almost all activities of isozymes PPA-I and PPA-II are lost in the presence of 4 mM); Sus scrofa [Narita 2009]
- catechin (a flavonol, 0.888 mM, pH 6.0, room temperature, 13.1% maximum inhibition); Homo sapiens [Lo Piparo 2008]
- Cd2+; Bacillus licheniformis [Krishnan 1983]
- Cd2+ (1 mM CdSO4, 82% inhibition); Thermomonospora vulgaris [Allam 1975]
- Cd2+ (1 mM, 33% inhibition of wild-type enzyme, 48% inhibition of mutant enzyme L134R/S320A); Bacillus subtilis [Liu 2008a]
- Cd2+ (1 mM, 40% loss of activity); Corallococcus coralloides [Farez-Vidal 1995]
- Cd2+ (1 mM, 91% inhibition); Bacillus sp. (in: Bacteria) [Igarashi 1998]
- Cd2+ (10 mM, complete inhibition); Hyphopichia burtonii [Takeuchi 2006]
- Cd2+ (2 mM, 43% inhibition); Bacillus subtilis [Hayashida 1988]
- Cd2+ (2 mM, 65% inhibition); Pseudomonas sp. [Kato 1975]
- Cd2+ (complete inhibition at 5 mM); Tepidimonas fonticaldi [Allala 2019]
- Cd2+ (complete inhibition of isozyme AII, high inhibition of isozymes AI-1 and moderate of AI-2, at 5 mM); Meretrix lusoria [Tsao 2004]
- Cd2+ (strong inhibition); Trichoderma pseudokoningii [Abdulaal 2018]
- CdCl2 (30 mM, 95% inhibition); Gracilibacillus dipsosauri [Deutch 2002]
- CdCl2 (5 mM, 14% inhibition; 5 mM, 38% inhibition; 5 mM, 43% inhibition); Eleusine coracana [Nirmala 2003]
- cetyltrimethylammonium bromide (CTAB); Zunongwangia profunda [Homaei 2016]
- CH2ICOOH (10 mM, complete inhibition); Hyphopichia burtonii [Takeuchi 2006]
- chlorogenic acid (5-caffeoylquinic acid, mixed-type inhibition, complete inhibition of isozymes PPA-I is observed at 1.5 mM and that of isozyme PPA-II is at 2.0 mM); Sus scrofa [Narita 2009]
- chlorogenic acid (IC50 is 1.4 mM); Sus scrofa [Funke 2005]
- Citric acid (25 mM, 54% inhibition); Micrococcus luteus [Ilori 1997]
- Cl-; Callosobruchus chinensis [Podoler 1971]
- Cl- (above 100 mM); Homo sapiens [Rauscher 1984a]
- Co2+; Niallia circulans, Bacillus licheniformis, Pyrococcus furiosus, Lactococcus lactis, Glycine max, Streptomyces coelicolor A3, Zunongwangia profunda [Takasaki 1982, Krishnan 1983, Laderman 1993, Wasko 2010, Kumari 2010, Homaei 2016]
- Co2+ (1 mM CoCl2, 65% loss of activity); Streptomyces megasporus [Dey 1999]
- Co2+ (1 mM, 17% loss of activity); Corallococcus coralloides [Farez-Vidal 1995]
- Co2+ (1 mM, 37°C, 30 min, pH 6.5, 23% relative activity); Streptomyces gulbargensis [Syed 2009]
- Co2+ (1 mM, pH 8.0, 24 h at 4°C, 92% and 93% residual activity for Amy I and Amy II, respectively); Eisenia fetida [Ueda 2008]
- Co2+ (11.1% inhibition at 1 mM, 89.4% at 5 mM); Bacillus licheniformis [Wu 2018]
- Co2+ (16% residual activity at 5 mM); Bacillus mojavensis [Hmidet 2010]
- Co2+ (27% inhibition at 1 mM, 68% at 10 mM); Bacillus sp. dsh19-1 [Dou 2018]
- Co2+ (28% inhibition at 5 mM); Trichoderma pseudokoningii [Abdulaal 2018]
- Co2+ (47% inhibition of wild-type and mutant enzymes at 5 mM); Microbacterium foliorum [Roohi 2018]
- Co2+ (5 mM CoCl2, 91% inhibition); Niallia circulans [Takasaki 1983]
- Co2+ (5 mM, 16% inhibition); Bacillus subtilis [Takasaki 1985]
- Co2+ (63% inhibition at 1 mM); Arthrobacter agilis [Kim 2017]
- Co2+ (70% residual activity at 10 mM); Geobacillus sp. [Mollania 2010]
- Co2+ (75.9% inhibition at 1 mM); Paenibacillus sp. SSG-1 [Xu 2018]
- Co2+ (complete inhibition at 1 mM); Thermotoga neapolitana [Park 2010]
- Co2+ (inhibits 60% at 5 mM); Tepidimonas fonticaldi [Allala 2019]
- Co2+ (slight); Pyrococcus furiosus [Jorgensen 1997]
- Co2+ (slight activation of isozyme AI-2, slight inhibition of isozymes AI-1 and AII); Meretrix lusoria [Tsao 2004]
- Co2+ (weak); Brevibacillus brevis [Tsvetkov 1989]
- CoCl2 (1 mM, 40°C, 30 min, 22% loss of activity, alpha-amylase I); Halalkalibacterium halodurans [Murakami 2007]
- CoCl2 (1 mM, 52% inhibition); Pyrococcus sp. [Tachibana 1996]
- CoCl2 (21% inhibition of isozyme alpha-amylase I at 0.5 mM, 29% at 5 mM); Heterorhabditis bacteriophora [Mohamed 2004]
- CoCl2 (30 mM, 50% inhibition); Gracilibacillus dipsosauri [Deutch 2002]
- corosolic acid (triterpene acid isolated from Lagerstroemia speciosa leaves, weak inhibitory activity); Sus scrofa [Hou 2008]
- Cr2+; Pyrococcus furiosus [Laderman 1993]
- Cs+ (5 mM, 32% loss of activity); Rasamsonia emersonii [Bunni 1989]
- Cs2+ (1 mM, 37°C, 30 min, pH 6.5, 89% relative activity); Streptomyces gulbargensis [Syed 2009]
- CTAB (27% inhibition); Streptomyces fragilis [Nithya 2017]
- Cu2+; Niallia circulans, Clostridium butyricum, Thermoactinomyces vulgaris, Bacillus licheniformis, Calvatia gigantea, Pyrococcus furiosus, Saitozyma flava, Vibrio sp., Lipomyces starkeyi, Aspergillus oryzae, Bacillus subtilis, Bacillus sp. (in: Bacteria), Pseudomonas sp. K6-28-040, Streptomyces coelicolor A3, Wangia sp. C52, Zunongwangia profunda, Bacillus acidicola, Geobacillus thermoleovorans, Geobacillus sp. 4j [Takasaki 1982, Tanaka 1987, Sakano 1982, Krishnan 1983, Kekos 1983, Laderman 1993, Wanderley 2004, Najafi 2005a, Kang 2004, Patel 2005, Najafi 2005b, de Barros 2009, Pancha 2010, Homaei 2016, Parashar 2016, Jiang 2015]
- Cu2+ (0.1 M, complete inhibition); Hyphopichia burtonii [Moulin 1978]
- Cu2+ (1 mM CuCl2, 28% loss of activity); Streptomyces megasporus [Dey 1999]
- Cu2+ (1 mM CuSO4, 82% inhibition); Thermomonospora vulgaris [Allam 1975]
- Cu2+ (1 mM, 25% residual activity); Mycothermus thermophilus [Aquino 2003b]
- Cu2+ (1 mM, 28% inhibition); Fusidium sp. [Ohno 1992]
- Cu2+ (1 mM, 52% inhibition); Cryptococcus sp. (in: Fungi) [Iefuji 1996]
- Cu2+ (1 mM, 55% inhibition of wild-type enzyme, 49% inhibition of mutant enzyme L134R/S320A); Bacillus subtilis [Liu 2008a]
- Cu2+ (1 mM, 67% loss of activity); Corallococcus coralloides [Farez-Vidal 1995]
- Cu2+ (1 mM, 99% loss of activity); Bacteria, Thermotoga petrophila [Sugita 1997, Hameed 2017]
- Cu2+ (1 mM, pH 8.0, 24 h at 4°C, 36% and 64% residual activity for Amy I and Amy II, respectively); Eisenia fetida [Ueda 2008]
- Cu2+ (10 mM, 49% inhibition); Lacticaseibacillus manihotivorans [Aguilar 2000]
- Cu2+ (10 mM, 58% inhibition); Hyphopichia burtonii [Takeuchi 2006]
- Cu2+ (10 mM, 88% loss of activity); Halorubrum xinjiangense [Moshfegh 2013]
- Cu2+ (10 mM, strong inhibition of enzyme form Amyl I, Amyl II and Amyl III); Aspergillus awamori [Anindyawati 1998]
- Cu2+ (18% inhibition at 1 mM, 48% at 10 mM); Bacillus sp. dsh19-1 [Dou 2018]
- Cu2+ (2 mM, almost complete inhibition); Bacillus subtilis [Hayashida 1988]
- Cu2+ (2 mM, complete inhibition); Pseudomonas sp. [Kato 1975]
- Cu2+ (2 mM, no residual activity); uncultured organism [Vester 2015]
- Cu2+ (20 mM); Haloarcula sp. [Fukushima 2005]
- Cu2+ (25% inhibition at 5 mM); Trichoderma pseudokoningii, Bacillus amyloliquefaciens [Abdulaal 2018, Du 2018]
- Cu2+ (29% inhibition at 1 mM); Aspergillus oryzae [Bhanja Dey 2015]
- Cu2+ (5 mM CuSO4, 16% inhibition); Bacillus subtilis [Takasaki 1985]
- Cu2+ (5 mM CuSO4, complete inhibition); Niallia circulans [Takasaki 1983]
- Cu2+ (5 mM, 90% inhibition); Thermomyces lanuginosus [Petrova 2000]
- Cu2+ (5 mM, complete inhibition); Pyrococcus furiosus, Alkalimonas amylolytica [Jorgensen 1997, Wang 2006]
- Cu2+ (52.2% residual activity at 1 mM); Thermotoga neapolitana [Park 2010]
- Cu2+ (54% inhibition at 1 mM, 76% at 5 mM); Aspergillus flavus [Karim 2018]
- Cu2+ (62% inhibition of wild-type and mutant enzymes at 5 mM); Microbacterium foliorum [Roohi 2018]
- Cu2+ (64.1% inhibition at 1 mM); Paenibacillus sp. SSG-1 [Xu 2018]
- Cu2+ (7% residual activity at 2 mM); Citrus sinensis [Mohamed 2010]
- Cu2+ (76% inhibition at 0.5 mM, complete inhibition at 1 mM); Anoxybacillus sp. AH1 [Acer 2016]
- Cu2+ (86% residual activity at 10 mM); Geobacillus sp. [Mollania 2010]
- Cu2+ (addition to growth medium in logarithmic phase, maximum inhibition of about 70-80% of enzyme expression at 0.47 mM. Addition to enzyme assay, 38.2% inhibition at 1.5 mM); Anoxybacillus amylolyticus [Poli 2009]
- Cu2+ (complete inhibition at 1 mM); Geobacillus sp. K1C [Sudan 2018]
- Cu2+ (complete inhibition at 1-5 mM); Bacillus licheniformis [Wu 2018]
- Cu2+ (complete inhibition at 4 mM); Saitozyma flava [Galdino 2011]
- Cu2+ (complete inhibition at 5 mM); Bifidobacterium longum [Lee 2016]
- Cu2+ (complete inhibition at 5 mM, at 80°C and pH 5.0); Geobacillus sp. [Dheeran 2010]
- Cu2+ (inhibits 75% at 5 mM); Tepidimonas fonticaldi [Allala 2019]
- Cu2+ (nearly complete inhibition of isozymes AI-1 and AI-2, and AII at 5 mM); Meretrix lusoria [Tsao 2004]
- Cu2+ (strong inhibition); Bacillus amyloliquefaciens [De 2005]
- Cu2+ (weak); Brevibacillus brevis [Tsvetkov 1989]
- Cu2+ strong inhibition of isozyme BAA; Bacillus sp. (in: Bacteria) [Bernhardsdotter 2005]
- CuCl2 (1 mM, complete inhibition); Pyrococcus sp. [Tachibana 1996]
- CuCl2 (10 mM, 95% inhibition); Mycothermus thermophilus [Aquino 2003a]
- CuCl2 (5 mM, 88% inhibition; 5 mM, 89% inhibition; 5 mM, 94% inhibition); Eleusine coracana [Nirmala 2003]
- CuCl2 (5 mM, pH 4.0, 55°C, 26% relative activity); Sclerotinia sclerotiorum [Ben Abdelmalek-Khedher 2008]
- CuSO4 (1 mM, 40°C, 30 min, 25% loss of activity, alpha-amylase I); Halalkalibacterium halodurans [Murakami 2007]
- CuSO4 (2 mM, 33% inhibition); Tulipa gesneriana [Ranwala 2000]
- CuSO4 (2 mM, pH 6.5, 50°C, 50% relative activity); Haliotis discus discus [Nikapitiya 2009]
- CuSO4 (4 mM, complete inhibition); Saitozyma flava [Wanderley 2004]
- Cyclohexane (inhibitory effect of cyclooctane on amylase stability is stronger than that of cyclohexane); Haloarcula sp. [Fukushima 2005]
- cyclomaltoheptaose; Ruminobacter amylophilus [McWethy 1977]
- cyclomaltohexaose; Ruminobacter amylophilus [McWethy 1977]
- cyclooctane (inhibitory effect of cyclooctane on amylase stability is stronger than that of cyclohexane); Haloarcula sp. [Fukushima 2005]
- cynarin (IC50 is above 2.0 mM); Sus scrofa [Funke 2005]
- D-gluconic acid lactone; Struthio camelus [Oosthuizen 1994]
- D-glucosamine; Struthio camelus [Oosthuizen 1994]
- daidzein (a isoflavone, 0.888 mM, pH 6.0, room temperature, 23.3% maximum inhibition); Homo sapiens [Lo Piparo 2008]
- Dextran (1%, 20% inhibition); Geobacillus thermoleovorans [Uma Maheswar Rao 2007]
- Dextran (complete inhibition at 1%); Geobacillus sp. K1C [Sudan 2018]
- dihydrocaffeic acid (IC50 is above 14.0 mM); Sus scrofa [Funke 2005]
- diisopropyl fluorophosphate (1 mM, 34% inhibition of the membrane-bound enzyme); Bacillus subtilis [Maentsaelae 1979]
- Dimethyl formamide (38.2% inhibition at 1 mM, 72.0% at 5 mM); Bacillus licheniformis [Wu 2018]
- diosmetin (a flavone, 0.888 mM, pH 6.0, room temperature, 19.2% maximum inhibition); Homo sapiens [Lo Piparo 2008]
- dithiothreitol (1 mM, 50% inhibition); Geobacillus thermoleovorans [Uma Maheswar Rao 2007]
- dithiothreitol (inhibits the enzyme activity at concentrations higher than 80 mM); Anabaena sp. [Reyes-Sosa 2010]
- DMSO; Pseudomonas sp. K6-28-040 [Homaei 2016]
- dodecyltrimethylammonium bromide (2.5 mM, approx. 20% inhibition at 60°C); Bacillus licheniformis [Khajeh 2001]
- dodecyltrimethylammonium bromide (2.5 mM, approx. 40% inhibition at 60°C); Bacillus amyloliquefaciens [Khajeh 2001]
- DTNB (10 mM, complete inhibition); Hyphopichia burtonii [Takeuchi 2006]
- DTNB (55.2% inhibition at 5 mM); Bacillus licheniformis [Wu 2018]
- DTNB (inhibition of isozymes AI-1 and AI-2, and AII, at 5 mM); Meretrix lusoria [Tsao 2004]
- DTT (20% inhibition at 1 mM); Geobacillus sp. K1C [Sudan 2018]
- DTT (20.1% inhibition at 1 mM); Paenibacillus sp. SSG-1 [Xu 2018]
- DTT (61.9% inhibition at 1 mM, 84.8% at 5 mM); Bacillus licheniformis [Wu 2018]
- DTT (74% inhibition at 1 mM); Tepidimonas fonticaldi [Allala 2019]
- EDTA; Bacillus subtilis, Geobacillus stearothermophilus, Bacillus licheniformis, Bacillus sp. (in: Bacteria), Thermomonospora vulgaris, Hyphopichia burtonii, Callosobruchus chinensis, Kocuria varians, Bacteria, Vibrio sp., Vigna radiata, Glycine max, Penicillium brevicompactum, Bacillus amyloliquefaciens, Bacillus cereus, Pseudomonas sp. K6-28-040, Rossellomorea aquimaris, Streptomyces sp. D1, Wangia sp. C52, Zunongwangia profunda, Laceyella sacchari, Aspergillus flavus [Takagi 1971, Kindle 1983, Moulin 1978, Podoler 1971, Adeleye 1990, Sugita 1997, Najafi 2005a, Al-Qodah 2006, Tripathi 2007, Kumari 2010, Balkan 2010, Du 2018, Homaei 2016, Roy 2015, Arabaci 2018, Shukla 2015, Adejuvon 2018]
- EDTA (0.01 M, 58% loss of activity); Ruminobacter amylophilus [McWethy 1977]

References:
[Takasaki 1982] Takasaki, Y. Production of maltohexaose by alpha-amylase from Bacillus circulans G-6 (1982), Agric. Biol. Chem., 46, 1539-1547.
[Ohno 1992] Ohno, N.; Ijuin, T.; Song, S.; Uchiyama, S.; Shinoyama, H.; Ando, A.; Fujii, T. Purification and Properties of Amylases Extracellularly Produced by an Imperfect Fungus, Fusidium sp. BX-1 in a Glycerol Medium. (1992), Biosci. Biotechnol. Biochem., 56, 465-471.
[Takagi 1971] Takagi, T.; Toda, H.; Isemura, T. Bacterial and mold amylases (1971), The Enzymes, 3rd Ed. (Boyer, P. D. , ed. ), 5, 235-271.
[Tsvetkov 1989] Tsvetkov, V.T.; Emanuilova, E.I. Purification and properties of heat stable alpha-amylase from Bacillus brevis (1989), Appl. Microbiol. Biotechnol., 31, 246-248.
[Bunni 1989] Bunni, L.; McHale, L.; McHale, A.P. Production, isolation and partial characterization of an amylase system produced by Talaromyces emersonii CBS 814.70 (1989), Enzyme Microb. Technol., 11, 370-375.
[Hayashida 1988] Hayashida, S.; Teramoto, Y.; Inoue, T. Production and characterization of raw-potato-starch-digesting alpha-amylase from Bacillus subtilis 65 (1988), Appl. Environ. Microbiol., 54, 1516-1522.
[Tanaka 1987] Tanaka, T.; Ishimoto, E.; Shimomura, Y.; Taniguchi, M.; Oi, S. Purification and some properties of raw starch-binding amylase of Clostridium butyricum T-7 isolated from mesophilic methane sludge (1987), Agric. Biol. Chem., 51, 399-405.
[Takasaki 1985] Takasaki, Y. An amylase producing maltotriose from Bacillus subtilis (1985), Agric. Biol. Chem., 49, 1091-1097.
[Rauscher 1984a] Rauscher, E. alpha-Amylase. UV-method with maltoheptaose (1984), Methods Enzym. Anal. , 3rd Ed. (Bergmeyer, H. U. , ed. ), 4, 152-157.
[Sakano 1982] Sakano, Y.; Hiraiwa, S.i.; Fukushima, J.; Kobayashi, T. Enzymatic properties and action pattern of Thermoactinomyces vulgaris alpha-amylase (1982), Agric. Biol. Chem., 46, 1121-1129.
[Takasaki 1983] Takasaki, Y. An amylase producing maltotetraose and maltopentaose from Bacillus circulans (1983), Agric. Biol. Chem., 47, 2193-2199.
[Krishnan 1983] Krishnan, T.; Chandra, A.K. Purification and characterization of alpha-amylase from Bacillus licheniformis CUMC305 (1983), Appl. Environ. Microbiol., 46, 430-437.
[Kindle 1983] Kindle, K.L. Characterization and production of thermostable alpha-amylase (1983), Appl. Biochem. Biotechnol., 8, 153-170.
[Kekos 1983] Kekos, D.; Macris, B.J. Production and characterization of amylase from Calvatia gigantea (1983), Appl. Environ. Microbiol., 45, 935-941.
[Maentsaelae 1979] Maentsaelae, P.; Zalkin, H. Membrane-bound and soluble extracellular alpha-amylase from Bacillus subtilis (1979), J. Biol. Chem., 254, 8540-8547.
[Moulin 1978] Moulin, G.; Glazy, P. Etude de l'alpha amylase de la paroi de Pichia burtonii Boidin (1978), Z. Allg. Mikrobiol., 18, 269-274.
[McWethy 1977] McWethy, S.J.; Hartman, P.A. Purification and some properties of an extracellular alpha-amylase from Bacteroides amylophilus (1977), J. Bacteriol., 129, 1537-1544.
[Allam 1975] Allam, A.M.; Hussein, A.M.; Ragab, A.M. Amylase of the thermophilic actinomycete Thermomonospora vulgaris (1975), Z. Allg. Mikrobiol., 15, 393-398.
[Kato 1975] Kato, K.; Sugimoto, T.; Amemura, A.; Harada, T. A Pseudomonas intracellular amylase with high activity on maltodextrins and cyclodextrins (1975), Biochim. Biophys. Acta, 391, 96-108.
[Laderman 1993] Laderman, K.A.; Davis, B.R.; Krutzsch, H.C.; Lewis, M.S.; Griko, Y.V.; Privalov, P.L.; Anfinsen, C.B. The purification and characterization of an extremely thermostable alpha-amylase from the hyperthermophilic archaebacterium Pyrococcus furiosus (1993), J. Biol. Chem., 268, 24394-24401.
[Jorgensen 1997] Jorgensen, S.; Vorgias, C.E.; Antranikian G. Cloning, sequencing, characterization, and expression of an extracellular alpha-amylase from the hyperthermophilic archaeon Pyrococcus furiosus in Escherichia coli and Bacillus subtilis (1997), J. Biol. Chem., 272, 16335-16342.
[Igarashi 1998] Igarashi, K.; Hatada, Y.; Hagihara, H.; Saeki, K.; Takaiwa, M.; Uemura, T.; Ara, K.; Ozaki, K.; Kawai, S.; Kobayashi, T.; Ito, S. Enzymatic properties of a novel liquefying alpha-amylase from an alkaliphilic Bacillus isolate and entire nucleotide and amino acid sequences (1998), Appl. Environ. Microbiol., 64, 3282-3289.
[Podoler 1971] Podoler, H.; Applebaum, S.W. The alpha-amylase of the beetle Callosobruchus chinensis. Properties (1971), Biochem. J., 121, 321-325.
[Farez-Vidal 1995] Farez-Vidal, M.E.; Fernandez-Vivas, A.; Gonzales, F.; Arias, J.M. Properties and significance of an alpha-amylase produced by Myxococcus coralloides D (1995), J. Appl. Bacteriol., 78, 14-19.
[Dey 1999] Dey, S.; Agarwal, S.O. Characterization of a thermostable alpha-amylase from a thermophilic Streptomyces megasporus strain SD12 (1999), Indian J. Biochem. Biophys., 36, 150-157.
[Anindyawati 1998] Anindyawati, T.; Melliawati, R.; Ito, K.; Iizuka, M.; Minamiura, N. Three Different Types of ?-Amylases from Aspergillus awamori KT-11: Their Purifications, Properties, and Specificities. (1998), Biosci. Biotechnol. Biochem., 62, 1351-1357.
[Iefuji 1996] Iefuji, H.; Chino, M.; Kato, M.; Iimura, Y. Raw-starch-digesting and thermostable alpha-amylase from the yeast Cryptococcus sp. S-2: purification, characterization, cloning and sequencing (1996), Biochem. J., 318, 989-996.
[Oosthuizen 1994] Oosthuizen, V.; Naude, R.J.; Oelofsen, W.; Muramoto, K.; Kamiya, H. Ostrich, pancreatic alpha-amylase: kinetic properties, amino terminal sequence and subsite structure (1994), Int. J. Biochem., 26, 1313-1321.
[Ilori 1997] Ilori, M.O.; Amund, O.O.; Omidiji, O. Purification and properties of an alpha-amylase produced by a cassava-fermenting strain of Micrococcus luteus (1997), Folia Microbiol. (Praha), 42, 445-449.
[Adeleye 1990] Adeleye, A.I. Purification and properties of alpha-amylase from Micrococcus varians (1990), J. Basic Microbiol., 30, 717-722.
[Sugita 1997] Sugita, H.; Kuruma, A.; Deguchi, Y. Purification and Some Properties of an ?-Amylase from an Anaerobic Bacterium Isolated from Coastal Sediment. (1997), Biosci. Biotechnol. Biochem., 61, 1757-1759.
[Khajeh 2001] Khajeh, K.; Nemat-Gorgani, M. Comparative studies on a mesophilic and a thermophilic alpha-amylase (2001), Appl. Biochem. Biotechnol., 90, 47-55.
[Aquino 2003a] Aquino, A.C.; Jorge, J.A.; Terenzi, H.F.; Polizeli, M.L. Studies on a thermostable alpha-amylase from the thermophilic fungus Scytalidium thermophilum (2003), Appl. Microbiol. Biotechnol., 61, 323-328.
[Mar 2003] Mar, S.S.; Mori, H.; Lee, J.H.; Fukuda, K.; Saburi, W.; Fukuhara, A.; Okuyama, M.; Chiba, S.; Kimura, A. Purification, characterization, and sequence analysis of two alpha-amylase isoforms from azuki bean, Vigna angularis, showing different affinity towards beta-cyclodextrin sepharose (2003), Biosci. Biotechnol. Biochem., 67, 1080-1093.
[Petrova 2000] Petrova, S.D.; Ilieva, S.Z.; Bakalova, N.G.; Atev, A.P.; Bhat, M.K.; Kolev, D.N. Production and characterization of extracellular alpha-amylases from the thermophilic fungus Thermomyces lanuginosus (wild and mutant strains) (2000), Biotechnol. Lett., 22, 1619-1624.
[Aguilar 2000] Aguilar, G.; Morlon-Guyot, J.; Trejo-Aguilar, B.; Guyot, J.P. Purification and characterization of an extracellular alpha-amylase produced by Lactobacillus manihotivorans LMG 18010, an amylolytic lactic acid bacterium (2000), Enzyme Microb. Technol., 27, 406-413.
[Wanderley 2004] Wanderley, K.J.; Torres, F.A.; Moraes, L.M.; Ulhoa, C.J. Biochemical characterization of alpha-amylase from the yeast Cryptococcus flavus (2004), FEMS Microbiol. Lett., 231, 165-169.
[Deutch 2002] Deutch, C.E. Characterization of a salt-tolerant extracellular alpha-amylase from Bacillus dipsosauri (2002), Lett. Appl. Microbiol., 35, 78-84.
[Ranwala 2000] Ranwala, A.P.; Miller, W.B. Purification and characterization of an endoamylase from tulip (Tulipa gesneriana) bulbs (2000), Physiol. Plant., 109, 388-395.
[Nirmala 2003] Nirmala, M.; Muralikrishna, G. Three alpha-amylases from malted finger millet (Ragi, Eleusine coracana, Indaf-15) - purification and partial characterization (2003), Phytochemistry, 62, 21-30.
[Ballschmiter 2006] Ballschmiter, M.; Fuetterer, O.; Liebl, W. Identification and characterization of a novel intracellular alkaline alpha-amylase from the hyperthermophilic bacterium Thermotoga maritima MSB8 (2006), Appl. Environ. Microbiol., 72, 2206-2211.
[Mohamed 2004] Mohamed, M.A. Purification and characterization of alpha-amylase from the infective juveniles of the nematode Heterorhabditis bacteriophora (2004), Comp. Biochem. Physiol. B, 139, 1-9.
[Najafi 2005a] Najafi, M.F.; Kembhavi, A. One step purification and characterization of an extracellular alpha-amylase from marine Vibrio sp. (2005), Enzyme Microb. Technol., 36, 535-539.
[Kang 2004] Kang, H.K.; Lee, J.H.; Kim, D.; Day, D.F.; Robyt, J.F.; Park, K.H.; Moon, T.W. Cloning and expression of Lipomyces starkeyi alpha-amylase in Escherichia coli and determination of some of its properties (2004), FEMS Microbiol. Lett., 233, 53-64.
[Tsao 2004] Tsao, C.; Hsu, Y.; Chao, L.; Jiang, S. Purification and characterization of three amylases from viscera of hard clam Meretrix lusoria (2004), Fish. Sci., 70, 174-182.
[De 2005] De, M.; Das, K.P.; Chakrabartty, P.K. Purification and characterization of alpha-amylase from Bacillus amyloliquefaciens NCIM 2829 (2005), Indian J. Biochem. Biophys., 42, 287-294.
[Patel 2005] Patel, A.K.; Nampoothiri, K.M.; Ramachandran, S.; Szakacs, G.; Pandey, A. Partial purification and characterization of alpha-amylase produced by Aspergillus oryzae using spent-brewing grains (2005), Indian J. Biotechnol., 4, 336-341.
[Funke 2005] Funke, I.; Melzig, M.F. Effect of different phenolic compounds on alpha-amylase activity: screening by microplate-reader based kinetic assay (2005), Pharmazie, 60, 796-797.
[Bernhardsdotter 2005] Bernhardsdotter, E.C.; Ng, J.D.; Garriott, O.K.; Pusey, M.L. Enzymic properties of an alkaline chelator-resistant alpha-amylase from an alkaliphilic Bacillus sp. isolate L1711 (2005), Process Biochem., 40, 2401-2408.
[Najafi 2005b] Najafi, M.F.; Deobagkar, D.; Deobagkar, D. Purification and characterization of an extracellular alpha-amylase from Bacillus subtilis AX20 (2005), Protein Expr. Purif., 41, 349-354.
[Uma Maheswar Rao 2007] Uma Maheswar Rao, J.L.; Satyanarayana, T. Purification and characterization of a hyperthermostable and high maltogenic alpha-amylase of an extreme thermophile Geobacillus thermoleovorans (2007), Appl. Biochem. Biotechnol., 142, 179-193.
[Liu 2008a] Liu, Y.H.; Lu, F.P.; Li, Y.; Yin, X.B.; Wang, Y.; Gao, C. Characterisation of mutagenised acid-resistant alpha-amylase expressed in Bacillus subtilis WB600 (2008), Appl. Microbiol. Biotechnol., 78, 85-94.
[Takeuchi 2006] Takeuchi, A.; Shimizu-Ibuka, A.; Nishiyama, Y.; Mura, K.; Okada, S.; Tokue, C.; Arai, S. Purification and characterization of an alpha-amylase of Pichia burtonii isolated from the traditional starter "murcha" in Nepal (2006), Biosci. Biotechnol. Biochem., 70, 3019-3024.
[Murakami 2007] Murakami, S.; Nishimoto, H.; Toyama, Y.; Shimamoto, E.; Takenaka, S.; Kaulpiboon, J.; Prousoontorn, M.; Limpaseni, T.; Pongsawasdi, P.; Aoki, K. Purification and characterization of two alkaline, thermotolerant alpha-amylases from Bacillus halodurans 38C-2-1 and expression of the cloned gene in Escherichia coli (2007), Biosci. Biotechnol. Biochem., 71, 2393-2401.
[Wang 2006] Wang, N.; Zhang, Y.; Wang, Q.; Liu, J.; Wang, H.; Xue, Y.; Ma, Y. Gene cloning and characterization of a novel alpha-amylase from alkaliphilic Alkalimonas amylolytica (2006), Biotechnol. J., 1, 1258-1265.
[Al-Qodah 2006] Al-Qodah, Z. Production and characterization of thermostable alpha-amylase by thermophilic Geobacillus stearothermophilus (2006), Biotechnol. J., 1, 850-857.
[Dojnov 2008] Dojnov, B.; Bozic, N.; Nenadovic, V.; Ivanovic, J.; Vujcic, Z. Purification and properties of midgut alpha-amylase isolated from Morimus funereus (Coleoptera: Cerambycidae) larvae (2008), Comp. Biochem. Physiol. B, 149, 153-160.
[Tripathi 2007] Tripathi, P.; Lo Leggio, L.; Mansfeld, J.; Ulbrich-Hofmann, R.; Kayastha, A.M. alpha-Amylase from mung beans (Vigna radiata) - correlation of biochemical properties and tertiary structure by homology modelling (2007), Phytochemistry, 68, 1623-1631.
[Ueda 2008] Ueda, M.; Asano, T.; Nakazawa, M.; Miyatake, K.; Inouye, K. Purification and characterization of novel raw-starch-digesting and cold-adapted alpha-amylases from Eisenia foetida (2008), Comp. Biochem. Physiol. B, 150, 125-130.
[Nikapitiya 2009] Nikapitiya, C.; Oh, C.; Whang, I.; Kim, C.G.; Lee, Y.H.; Kim, S.J.; Lee, J. Molecular characterization, gene expression analysis and biochemical properties of alpha-amylase from the disk abalone, Haliotis discus discus (2009), Comp. Biochem. Physiol. B, 152, 271-281.
[Syed 2009] Syed, D.G.; Agasar, D.; Pandey, A. Production and partial purification of alpha-amylase from a novel isolate Streptomyces gulbargensis (2009), J. Ind. Microbiol. Biotechnol., 36, 189-194.
[Lo Piparo 2008] Lo Piparo, E.; Scheib, H.; Frei, N.; Williamson, G.; Grigorov, M.; Chou, C.J. Flavonoids for controlling starch digestion: structural requirements for inhibiting human alpha-amylase (2008), J. Med. Chem., 51, 3555-3561.
[Ben Abdelmalek-Khedher 2008] Ben Abdelmalek-Khedher, I.; Urdaci, M.C.; Limam, F.; Schmitter, J.M.; Marzouki, M.N.; Bressollier, P. Purification, characterization, and partial primary sequence of a major-maltotriose-producing alpha-amylase, ScAmy43, from Sclerotinia sclerotiorum (2008), J. Microbiol. Biotechnol., 18, 1555-1563.
[Hou 2008] Hou, W.; Li, Y.; Zhang, Q.; Wei, X.; Peng, A.; Chen, L.; Wei, Y. Triterpene acids isolated from Lagerstroemia speciosa leaves as alpha-glucosidase inhibitors (2008), Phytother. Res., 23, 614-618.
[Poli 2009] Poli, A.; Salerno, A.; Laezza, G.; di Donato, P.; Dumontet, S.; Nicolaus, B. Heavy metal resistance of some thermophiles: potential use of alpha-amylase from Anoxybacillus amylolyticus as a microbial enzymatic bioassay (2009), Res. Microbiol., 160, 99-106.
[Mohamed 2010] Mohamed, S.A.; Drees, E.A.; El-Badry, M.O.; Fahmy, A.S. Biochemical properties of alpha-amylase from peel of Citrus sinensis cv. Abosora (2010), Appl. Biochem. Biotechnol., 160, 2054-2065.
[Hmidet 2010] Hmidet, N.; Maalej, H.; Haddar, A.; Nasri, M. A Novel alpha-amylase from Bacillus mojavensis A21: Purification and biochemical characterization (2010), Appl. Biochem. Biotechnol., 162, 1018-1030.
[Reyes-Sosa 2010] Reyes-Sosa, F.M.; Molina-Heredia, F.P.; De la Rosa, M.A. A novel alpha-amylase from the cyanobacterium Nostoc sp. PCC 7119 (2010), Appl. Microbiol. Biotechnol., 86, 131-141.
[Dheeran 2010] Dheeran, P.; Kumar, S.; Jaiswal, Y.K.; Adhikari, D.K. Characterization of hyperthermostable alpha-amylase from Geobacillus sp. IIPTN (2010), Appl. Microbiol. Biotechnol., 86, 1857-1866.
[Park 2010] Park, K.M.; Jun, S.Y.; Choi, K.H.; Park, K.H.; Park, C.S.; Cha, J. Characterization of an exo-acting intracellular alpha-amylase from the hyperthermophilic bacterium Thermotoga neapolitana (2010), Appl. Microbiol. Biotechnol., 86, 555-566.
[Yezdani 2010] Yezdani, E.; Sendi, J.J.; Zibaee, A.; Ghadamyari, M. Enzymatic properties of alpha-amylase in the midgut and the salivary glands of mulberry moth, Glyphodes pyloalis Walker (Lepidoptera: Pyralidae) (2010), C. R. Biol., 333, 17-22.
[de Barros 2009] de Barros, M.C.; do Nascimento Silva, R.; Ramada, M.H.; Galdino, A.S.; de Moraes, L.M.; Torres, F.A.; Ulhoa, C.J. The influence of N-glycosylation on biochemical properties of Amy1, an alpha-amylase from the yeast Cryptococcus flavus (2009), Carbohydr. Res., 344, 1682-1686.
[Mollania 2010] Mollania, N.; Khajeh, K.; Hosseinkhani, S.; Dabirmanesh, B. Purification and characterization of a thermostable phytate resistant alpha-amylase from Geobacillus sp. LH8 (2010), Int. J. Biol. Macromol., 46, 27-36.
[Narita 2009] Narita, Y.; Inouye, K. Kinetic analysis and mechanism on the inhibition of chlorogenic acid and its components against porcine pancreas alpha-amylase isozymes I and II (2009), J. Agric. Food Chem., 57, 9218-9225.
[Galdino 2011] Galdino, A.S.; Silva, R.N.; Lottermann, M.T.; Alvares, A.C.; de Moraes, L.M.; Torres, F.A.; de Freitas, S.M.; Ulhoa, C.J. Biochemical and structural characterization of Amy1: an alpha-amylase from Cryptococcus flavus expressed in Saccharomyces cerevisiae (2011), Enzyme Res., 2011, 157294.
[Pancha 2010] Pancha, I.; Jain, D.; Shrivastav, A.; Mishra, S.K.; Shethia, B.; Mishra, S.; V P, M.; Jha, B. A thermoactive alpha-amylase from a Bacillus sp. isolated from CSMCRI salt farm (2010), Int. J. Biol. Macromol., 47, 288-291.
[Wasko 2010] Wasko, A.; Polak-Berecka, M.; Targonski, Z. A new protein of alpha-amylase activity from Lactococcus lactis (2010), J. Microbiol. Biotechnol., 20, 1307-1313.
[Kumari 2010] Kumari, A.; Singh, V.K.; Fitter, J.; Polen, T.; Kayastha, A.M. Alpha-amylase from germinating soybean (Glycine max) seeds - purification, characterization and sequential similarity of conserved and catalytic amino acid residues (2010), Phytochemistry, 71, 1657-1666.
[Balkan 2010] Balkan, B.; Ertan, F. The production of a new fungal alpha-amylase degraded the raw starch by means of solid-state fermentation (2010), Prep. Biochem. Biotechnol., 40, 213-228.
[Tachibana 1996] Tachibana, Y.; Mendez Leclerre, M.; Fujiwara, S.; Takagi, M.; Imanaka, T. Cloning and expression of the alpha-amylase gene from the hyperthermophilic archaeon Pyrococcus sp. KOD 1, and characterization of the enzyme (1996), J. Ferment. Bioeng., 82, 224-232.
[Moshfegh 2013] Moshfegh, M.; Shahverdi, A.R.; Zarrini, G.; Faramarzi, M.A. Biochemical characterization of an extracellular polyextremophilic alpha-amylase from the halophilic archaeon Halorubrum xinjiangense (2013), Extremophiles, 17, 677-687.
[Fukushima 2005] Fukushima, T.; Mizuki, T.; Echigo, A.; Inoue, A.; Usami, R. Organic solvent tolerance of halophilic alpha-amylase from a Haloarchaeon, Haloarcula sp. strain S-1 (2005), Extremophiles, 9, 85-89.
[Vester 2015] Vester, J.; Glaring, M.; Stougaard, P. An exceptionally cold-adapted alpha-amylase from a metagenomic library of a cold and alkaline environment (2015), Appl. Microbiol. Biotechnol., 99, 717-727.
[Aquino 2003b] Aquino, A.C.; Jorge, J.A.; Terenzi, H.F.; Polizeli, M.L. Studies on a thermostable alpha-amylase from the thermophilic fungus Scytalidium thermophilum (2003), Appl. Microbiol. Biotechnol., 61, 323-328 .
[Hameed 2017] Hameed, U.; Price, I.; Ikram-Ul-Ha, I.; Ke, A.; Wilson, D.; Mirza, O. Functional characterization and crystal structure of thermostable amylase from Thermotoga petrophila, reveals high thermostability and an unusual form of dimerization (2017), Biochim. Biophys. Acta, 1865, 1237-1245 .
[Nithya 2017] Nithya, K.; Muthukumar, C.; Kadaikunnan, S.; Alharbi, N.S.; Khaled, J.M.; Dhanasekaran, D. Purification, characterization, and statistical optimization of a thermostable alpha-amylase from desert actinobacterium Streptomyces fragilis DA7-7 (2017), 3 Biotech, 7, 350 .
[Karim 2018] Karim, K.M.R.; Husaini, A.; Sing, N.N.; Sinang, F.M.; Roslan, H.A.; Hussain, H. Purification of an alpha amylase from Aspergillus flavus NSH9 and molecular characterization of its nucleotide gene sequence (2018), 3 Biotech, 8, 204 .
[Kim 2017] Kim, S.M.; Park, H.; Choi, J.I. Cloning and characterization of cold-adapted alpha-amylase from antarctic Arthrobacter agilis (2017), Appl. Biochem. Biotechnol., 181, 1048-1059 .
[Bhanja Dey 2015] Bhanja Dey, T.; Banerjee, R. Purification, biochemical characterization and application of alpha-amylase produced by Aspergillus oryzae IFO-30103 (2015), Biocatal. Agricult. Biotechnol., 4, 83-90 .
[Abdulaal 2018] Abdulaal, W.H. Purification and characterization of alpha-amylase from Trichoderma pseudokoningii (2018), BMC Biochem., 19, 4 .
[Dou 2018] Dou, S.; Chi, N.; Zhou, X.; Zhang, Q.; Pang, F.; Xiu, Z. Molecular cloning, expression, and biochemical characterization of a novel cold-active alpha-amylase from Bacillus sp. dsh19-1 (2018), Extremophiles, 22, 739-749 .
[Acer 2016] Acer, O.e.; Bekler, F.M.; Pirinccioglu, H.; Gueven, R.G.; Gueven, K. Purification and characterization of thermostable and detergent-stable alpha-amylase from Anoxybacillus sp. AH1 (2016), Food Technol. Biotechnol., 54, 70-77 .
[Wu 2018] Wu, X.; Wang, Y.; Tong, B.; Chen, X.; Chen, J. Purification and biochemical characterization of a thermostable and acid-stable alpha-amylase from Bacillus licheniformis B4-423 (2018), Int. J. Biol. Macromol., 109, 329-337 .
[Du 2018] Du, R.; Song, Q.; Zhang, Q.; Zhao, F.; Kim, R.C.; Zhou, Z.; Han, Y. Purification and characterization of novel thermostable and Ca-independent alpha-amylase produced by Bacillus amyloliquefaciens BH072 (2018), Int. J. Biol. Macromol., 115, 1151-1156 .
[Sudan 2018] Sudan, S.K.; Kumar, N.; Kaur, I.; Sahni, G. Production, purification and characterization of raw starch hydrolyzing thermostable acidic alpha-amylase from hot springs, India (2018), Int. J. Biol. Macromol., 117, 831-839 .
[Allala 2019] Allala, F.; Bouacem, K.; Boucherba, N.; Azzouz, Z.; Mechri, S.; Sahnoun, M.; Benallaoua, S.; Hacene, H.; Jaouadi, B.; Bouanane-Darenfed, A. Purification, biochemical, and molecular characterization of a novel extracellular thermostable and alkaline alpha-amylase from Tepidimonas fonticaldi strain HB23 (2019), Int. J. Biol. Macromol., 132, 558-574 .
[Homaei 2016] Homaei, A.; Ghanbarzadeh, M.; Monsef, F. Biochemical features and kinetic properties of alpha-amylases from marine organisms (2016), Int. J. Biol. Macromol., 83, 306-314 .
[Lee 2016] Lee, H.W.; Jeon, H.Y.; Choi, H.J.; Kim, N.R.; Choung, W.J.; Koo, Y.S.; Ko, D.S.; You, S.; Shim, J.H. Characterization and application of BiLA, a psychrophilic alpha-amylase from Bifidobacterium longum (2016), J. Agric. Food Chem., 64, 2709-2718 .
[Roy 2015] Roy, J.K.; Manhar, A.K.; Nath, D.; Mandal, M.; Mukherjee, A.K. Cloning and extracellular expression of a raw starch digesting alpha-amylase (Blamy-I) and its application in bioethanol production from a non-conventional source of starch (2015), J. Basic Microbiol., 55, 1287-1298 .
[Roohi 2018] Roohi, A.; Kuddus, M. Strain improvement studies on Microbacterium foliorum GA2 for production of alpha-amylase in solid state fermentation Biochemical characteristics and wash performance analysis at low temperatures (2018), J. Gen. Appl. Microbiol., 63, 347-354 .
[Parashar 2016] Parashar, D.; Satyanarayana, T. A chimeric alpha-amylase engineered from Bacillus acidicola and Geobacillus thermoleovorans with improved thermostability and catalytic efficiency (2016), J. Ind. Microbiol. Biotechnol., 43, 473-484 .
[Arabaci 2018] Arabaci, N.; Arikan, B. Isolation and characterization of a cold-active, alkaline, detergent stable alpha-amylase from a novel bacterium Bacillus subtilis N8 (2018), Prep. Biochem. Biotechnol., 48, 419-426 .
[Shukla 2015] Shukla, R.; Singh, S. Characteristics and thermodynamics of alpha-amylase from thermophilic actinobacterium, Laceyella sacchari TSI-2 (2015), Process Biochem., 50, 2128-2136 .
[Jiang 2015] Jiang, T.; Cai, M.; Huang, M.; He, H.; Lu, J.; Zhou, X.; Zhang, Y. Characterization of a thermostable raw-starch hydrolyzing alpha-amylase from deep-sea thermophile Geobacillus sp. (2015), Protein Expr. Purif., 114, 15-22 .
[Xu 2018] Xu, Q.; Cao, Y.; Li, X.; Liu, L.; Qin, S.; Wang, Y.; Cao, Y.; Xu, H.; Qiao, D. Purification and characterization of a novel intracellular alpha-amylase with a wide variety of substrates hydrolysis and transglycosylation activity from Paenibacillus sp. SSG-1 (2018), Protein Expr. Purif., 144, 62-70 .
[Adejuvon 2018] Adejuvon, A.; Tsygankova, V.A.; Alonge, A. Effect of cultivation conditions on activity of alpha-amylase from a tropical strain Aspergillus flavus Link (2018), J. Microbiol. Biotechnol. Food Sci., 7, 571-575 .